MNXR206233: reaction in the MetaNetX namespace

Reaction: 1-Eicosadienoylglycerophosphocholine (Delta 11,14) [side 1] + H(+) [side 2] + ADP [side 2] + phosphate [side 2] = 1-Eicosadienoylglycerophosphocholine (Delta 11,14) [side 2] + ATP [side 2] + H2O [side 2]
Mass and charge balanced. Transport between compartments.
Compounds:
- 1-Eicosadienoylglycerophosphocholine (Delta 11,14) (MNXM1560702; vmhM:pcholeic_hs), C28H55NO7P, charge 1, SMILES CCCCCC=CCC=CCCCCCCCCCC(=O)OCC(O)COP(=O)(O)OCC[N+](C)(C)C
- H(+) (MNXM1; mnx:PROTON), H, charge 1, SMILES [H+]
- ADP (MNXM40333; chebi:456216), C10H12N5O10P2, charge -3, SMILES NC1=NC=NC2=C1N=CN2[C@@H]1O[C@H](COP(=O)([O-])OP(=O)([O-])[O-])[C@@H](O)[C@H]1O
- phosphate (MNXM9; chebi:43474), HO4P, charge -2, SMILES [H]OP(=O)([O-])[O-]
- ATP (MNXM3; chebi:30616), C10H12N5O13P3, charge -4, SMILES NC1=NC=NC2=C1N=CN2[C@@H]1O[C@H](COP(=O)([O-])OP(=O)([O-])OP(=O)([O-])[O-])[C@@H](O)[C@H]1O
- H2O (WATER; mnx:WATER), H2O, charge 0, SMILES [H]O[H]

The same reaction in each source database:
- VMH PCHOLEIC_HSABCt: Water [cytosol] + ATP [cytosol] + 1-Eicosadienoylglycerophosphocholine (Delta 11,14) [cytosol] => h [cytosol] + ADP [cytosol] + hydrogenphosphate [cytosol] + 1-Eicosadienoylglycerophosphocholine (Delta 11,14) [extracellular]
